Type: protein
Organism: Homo sapiens

Curated causal relations that act on it:
PCDH19 (Protocadherin-19) stabilizes [this protein] by binding; target in GABA-A (a6-b1-g2) receptor, GABA-A (a6-b2-d) receptor, GABA-A (a6-b3-d) receptor.
  Evidence (PMID 29360992; Rattus norvegicus, pyramidal neuron): Here, we found that PCDH19 binds the alpha subunits of GABAAR and regulates its surface availability and currents in cultured hippocampal neurons. The PCDH19 gene (Xp22.1) encodes the cell-adhesion protein protocadherin-19 (PCDH19) and is responsible for a neurodevelopmental pathology characterized by female-limited epilepsy, cognitive impairment and autistic features, the pathogenic mechanisms of which remain to be elucidated. Here, we identified a new interaction between PCDH19 and GABAA receptor (GABAAR) alpha subunits in the rat brain. PCDH19 shRNA-mediated downregulation reduces GABAAR surface expression and affects the frequency and kinetics of miniature inhibitory postsynaptic currents (mIPSCs) in cultured hippocampal neurons.

Regulated entity: GABRA6
Identifier: Q16445
Protein name: Gamma-aminobutyric acid receptor subunit alpha-6